MNXR161240: Phospholipid: diacylglycerol acyltransferase (16:1(9Z)/20:5(5Z,8Z,11Z,14Z,17Z)/20:4(5Z,8Z,11Z,14Z))

Reaction: 1,2-Diacyl-sn-glycerol(16:1(9Z)/20:5(5Z,8Z,11Z,14Z,17Z)) + Phosphatidylethanolamine(18:1(9Z)/20:4(5Z,8Z,11Z,14Z)) = Triacylglycerol (16:1(9Z)/20:5(5Z,8Z,11Z,14Z,17Z)/20:4(5Z,8Z,11Z,14Z)) + 1-Oleoylglycerophosphoethanolamine (Delta 9)
Not balanced or not checked.
Compounds:
- 1,2-Diacyl-sn-glycerol(16:1(9Z)/20:5(5Z,8Z,11Z,14Z,17Z)) (MNXM1091529; biggM:12dgr1619Z205n3)
- Phosphatidylethanolamine(18:1(9Z)/20:4(5Z,8Z,11Z,14Z)) (MNXM1093882; biggM:pe1819Z204n6)
- Triacylglycerol (16:1(9Z)/20:5(5Z,8Z,11Z,14Z,17Z)/20:4(5Z,8Z,11Z,14Z)) (MNXM1094209; biggM:tag1619Z205n3204n6)
- 1-Oleoylglycerophosphoethanolamine (Delta 9) (MNXM9584; biggM:peole_hs), C23H46NO7P, charge 0, SMILES CCCCCCCC/C=C/CCCCCCCC(=O)OCC(O)COP(=O)(O)OCCN

The same reaction in each source database:
- BiGG PLDAGAT_HDE_EPA_ARA_PE_14_c (Phospholipid: diacylglycerol acyltransferase (16:1(9Z)/20:5(5Z,8Z,11Z,14Z,17Z)/20:4(5Z,8Z,11Z,14Z))): 1-Acyl-sn-glycero-3-phosphoethanolamine (n-C18:1) + Triacylglycerol (16:1(9Z)/20:5(5Z,8Z,11Z,14Z,17Z)/20:4(5Z,8Z,11Z,14Z)) = 1,2-Diacyl-sn-glycerol(16:1(9Z)/20:5(5Z,8Z,11Z,14Z,17Z)) + Phosphatidylethanolamine(18:1(9Z)/20:4(5Z,8Z,11Z,14Z))
